Type: protein
Organism: Homo sapiens

Targets:
[this protein] up-regulates Fatty_acid_oxidation (phenotype) (indirect). PMID 28974683
[this protein] up-regulates the quantity of FADH2(2-) (small molecule) by chemical modification. PMID 3035565
[this protein] up-regulates the quantity of trans-dec-2-enoyl-CoA (small molecule) by chemical modification. PMID 3035565
[this protein] up-regulates the quantity of trans-oct-2-enoyl-CoA(4-) (small molecule) by chemical modification. PMID 3035565
[this protein] down-regulates the quantity of FAD(3-) (chemical) by chemical modification. PMID 3035565
[this protein] down-regulates the quantity of decanoyl-CoA (small molecule) by chemical modification. PMID 3035565
[this protein] down-regulates the quantity of octanoyl-CoA (small molecule) by chemical modification. PMID 3035565

Regulator: ACADM
Identifier: P11310
Protein name: Medium-chain specific acyl-CoA dehydrogenase, mitochondrial